Participants:
- 1-nonadecanoyl-sn-glycero-3-phosphocholine: CHEBI:131989; formula C27H56NO7P, charge 0; SMILES CCCCCCCCCCCCCCCCCCC(=O)OC[C@@H](O)COP(=O)([O-])OCC[N+](C)(C)C
- 1,2-di-(9Z-octadecenoyl)-sn-glycero-3-phospho-(1'-sn-glycerol) [1,2-dioleoyl-sn-glycero-3-phospho-(1'-sn-glycerol)(1−)]: CHEBI:75163; formula C42H78O10P, charge -1; SMILES CCCCCCCC/C=C\CCCCCCCC(=O)OC[C@H](COP(=O)([O-])OC[C@@H](O)CO)OC(=O)CCCCCCC/C=C\CCCCCCCC
- 1-nonadecanoyl-2-(9Z-octadecenoyl)-sn-glycero-3-phosphocholine [1-nonadecanoyl-2-oleoyl-sn-glycero-3-phosphocholine]: CHEBI:172373; formula C45H88NO8P, charge 0; SMILES CCCCCCCC/C=C\CCCCCCCC(=O)O[C@H](COC(=O)CCCCCCCCCCCCCCCCCC)COP(=O)([O-])OCC[N+](C)(C)C
- 1-(9Z-octadecenoyl)-sn-glycero-3-phospho-(1'-sn-glycerol) [1-(9Z-octadecenoyl)-sn-glycero-3-phospho-(1'-sn-glycerol)(1−)]: CHEBI:72828; formula C24H46O9P, charge -1; SMILES CCCCCCCC/C=C\CCCCCCCC(=O)OC[C@@H](O)COP(=O)([O-])OC[C@@H](O)CO
Reaction SMILES (left to right): CCCCCCCCCCCCCCCCCCC(=O)OC[C@@H](O)COP(=O)([O-])OCC[N+](C)(C)C.CCCCCCCC/C=C\CCCCCCCC(=O)OC[C@H](COP(=O)([O-])OC[C@@H](O)CO)OC(=O)CCCCCCC/C=C\CCCCCCCC>>CCCCCCCC/C=C\CCCCCCCC(=O)O[C@H](COC(=O)CCCCCCCCCCCCCCCCCC)COP(=O)([O-])OCC[N+](C)(C)C.CCCCCCCC/C=C\CCCCCCCC(=O)OC[C@@H](O)COP(=O)([O-])OC[C@@H](O)CO
Status: approved, chemically balanced.

Enzymes curated in Swiss-Prot (1 proteins, 1 organisms):
- Drosophila melanogaster (Fruit fly): Taz, Tafazzin (Q9V6G5; physiological direction left-to-right and right-to-left; experimental; PMID:22941046)

Literature: PMID:22941046

These participants make up RHEA:67516: 1-nonadecanoyl-sn-glycero-3-phosphocholine + 1,2-di-(9Z-octadecenoyl)-sn-glycero-3-phospho-(1'-sn-glycerol) = 1-nonadecanoyl-2-(9Z-octadecenoyl)-sn-glycero-3-phosphocholine + 1-(9Z-octadecenoyl)-sn-glycero-3-phospho-(1'-sn-glycerol)
Specific form of: a 1,2-diacyl-sn-glycero-3-phospho-(1'-sn-glycerol) + a 1-acyl-sn-glycero-3-phosphocholine = 1-acyl-sn-glycero-3-phospho-(1'-sn-glycerol) + a 1,2-diacyl-sn-glycero-3-phosphocholine (RHEA:67676)
